MNXR164749: reaction in the MetaNetX namespace

Reaction: NADH (MNXM10) + all-trans-beta-carotene (MNXM1108250) + H(+) (MNXM1) + O2 (MNXM735438) = (2S)-hydroxy-all-trans-beta-carotene (MNXM819330) + NAD(+) (MNXM8) + H2O (WATER)
Mass and charge balanced.
Compounds:
- NADH (MNXM10; chebi:57945), C21H27N7O14P2, charge -2, SMILES NC(=O)C1=CN([C@@H]2O[C@H](COP(=O)([O-])OP(=O)([O-])OC[C@H]3O[C@@H](N4C=NC5=C4N=CN=C5N)[C@H](O)[C@@H]3O)[C@@H](O)[C@H]2O)C=CC1
- all-trans-beta-carotene (MNXM1108250; chebi:17579), C40H56, charge 0, SMILES CC1=C(/C=C/C(C)=C/C=C/C(C)=C/C=C/C=C(C)/C=C/C=C(C)/C=C/C2=C(C)CCCC2(C)C)C(C)(C)CCC1
- H(+) (MNXM1; mnx:PROTON), H, charge 1, SMILES [H+]
- O2 (MNXM735438; chebi:15379), O2, charge 0, SMILES O=O
- (2S)-hydroxy-all-trans-beta-carotene (MNXM819330; metacycM:CPD-21987), C40H56O, charge 0, SMILES CC1=C(/C=C/C(C)=C/C=C/C(C)=C/C=C/C=C(C)/C=C/C=C(C)/C=C/C2=C(C)CC[C@H](O)C2(C)C)C(C)(C)CCC1
- NAD(+) (MNXM8; chebi:57540), C21H26N7O14P2, charge -1, SMILES NC(=O)C1=CC=C[N+]([C@@H]2O[C@H](COP(=O)([O-])OP(=O)([O-])OC[C@H]3O[C@@H](N4C=NC5=C4N=CN=C5N)[C@H](O)[C@@H]3O)[C@@H](O)[C@H]2O)=C1
- H2O (WATER; mnx:WATER), H2O, charge 0, SMILES [H]O[H]

The same reaction in each source database:
- MetaCyc RXN-20330: beta-carotene + dioxygen + NADH + H+ => (2S)-hydroxy-all-trans-beta-carotene + NAD+ + H2O
